The Centipede Toxin (RhTx) Family (TC 8.B.41)

Transporter Classification Database family. Class 8: Accessory Factors Involved in Transport; subclass 8.B: Ribosomally synthesized protein/peptide toxins/agonists that target channels and carriers.

8.b.41. The Centipede Toxin (RhTx) Family Au-scoloptoxin(04)-Sm1b of 69 aas and 1 TMS is an extremely potent potentiator of TRPV1 (EC(50)=521.5 nM) that strongly promotes the heat activation process by downshifting the activation threshold temperature. It preferably binds to the activated channel and promotes its opening. Holding the channel closed by cooling prevents binding of this toxin, leaving it ineffective. The toxin binds to the charge-rich outer pore region of the channel where it directly interacts with the pore helix and turret, two adjacent structural elements known to be critical for activation gating of TRPV1. In vivo, it induces pain in mice after intraplantar injection (Yang et al. 2015).